Organism: Homo sapiens
Category: Metabolite Pathway / Drug Action

## Description
Temozolomide (TMZ) is an antineoplastic from the alkylating agent drug class. This molecule is an imidazotetrazine prodrug that is stable at acidic pH but undergoes spontaneous nonenzymatic hydrolysis at neutral or slightly basic pH; allowing its administration to be oral and intravenous too. Temozolomide is indicated in the treatment of newly diagnosed glioblastoma and refractory anaplastic astrocytoma. This molecule is a very small lipophilic, it can then easily get through the blood-brain barrier. The mechanism of action of this drug needs many reactions beforehand: TMZ undergoes spontaneous nonenzymatic breakdown at physiological pH to form 5-(3-methyltriazen-1-yl) imidazole-4-carboxamide (MTIC), which then reacts with water to produce 5-aminoimidazole-4-carboxamide (AIC) and a highly reactive methyl diazonium cation. TMZ is a bit specific to tumor cells because glioblastoma typically possesses a more alkaline pH than healthy tissue, favoring its activation in tumor cells. The methyl diazonium cation formed methylates DNA at the N7 and O6 position of guanine, and the N3 position of adenine. The cellular repair system will eventually lead to DNA strand breaks that will end in the apoptosis of the cell.

## Compounds and other labels in the diagram
5-Aminoimidazole-4-carboxamide; 7-Methylguanine; Apoptosis; Guanine; Temozolomide; Water

## References
PMID 29126136, PMID 20564393, PMID 19435405, PMID 16925485, PMID 22122467, PMID 8049205, PMID 10914698

Pathway: Temozolomide Action Pathway (SMP0126630, PW128232)